CEP70: innate immunity interactions
Curated in InnateDB. Organism: Homo sapiens.

- ATP5O interacts with CEP70 (physical association). two hybrid, PMID 25416956
- BARD1 interacts with CEP70 (physical association). two hybrid, PMID 25416956
- BYSL interacts with CEP70 (physical association). two hybrid, PMID 25416956